Curated chemical-gene interactions, Comparative Toxicogenomics Database
Organism: Oryctolagus cuniculus

The compound results in increased expression of mRNA:
- ACE2 (PMID 25482567)

The compound results in increased expression of protein:
- ACE2 (PMID 25482567)

The compound results in increased activity of protein:
- HMGCR (PMID 9653895)

The compound results in decreased activity of protein:
- PCYT1A (PMID 9653895)

Effects on cell and tissue processes:
- the compound results in increased histone H3 acetylation, in Heart (PMID 25482567)

Compound: Atorvastatin (MeSH D000069059)
